AC710
Type: synthetic organic

Targets:
1. colony stimulating factor 1 receptor [CSF1R] (inhibitor, inhibition; pKd 8.8; human; PMID 24900421)
2. fms related receptor tyrosine kinase 3 [FLT3] (inhibitor, inhibition; pKd 9.3; human; PMID 24900421)
3. KIT proto-oncogene, receptor tyrosine kinase [KIT] (inhibitor, inhibition; pKd 9.0; human; PMID 24900421)
4. platelet derived growth factor receptor alpha [PDGFRA] (inhibitor, inhibition; pKd 8.9; human; PMID 24900421)
5. platelet derived growth factor receptor beta [PDGFRB] (inhibitor, inhibition; pKd 9.0; human; PMID 24900421)